Relations of Homo sapiens RNF213-AS1 in Comparative Toxicogenomics Database, through Pathway Commons

RNF213-AS1 is affected by acrylamide [PMID 32763439]; gold molecular entity [PMID 34973136]; titanium dioxide [PMID 34973136].